Reaction: alpha-maltotriose + beta-D-fructose = alpha-maltotetraose + H2O
Mass and charge balanced.
Compounds:
- alpha-maltotriose (MNXM1104527; chebi:27931), C18H32O16, charge 0, SMILES OC[C@H]1O[C@H](O[C@H]2[C@H](O)[C@@H](O)[C@@H](O[C@H]3[C@H](O)[C@@H](O)[C@@H](O)O[C@@H]3CO)O[C@@H]2CO)[C@H](O)[C@@H](O)[C@@H]1O
- beta-D-fructose (MNXM1364098; chebi:28645), C6H12O6, charge 0, SMILES OC[C@H]1O[C@](O)(CO)[C@@H](O)[C@@H]1O
- alpha-maltotetraose (MNXM1104617; chebi:61988), C24H42O21, charge 0, SMILES OC[C@H]1O[C@H](O[C@H]2[C@H](O)[C@@H](O)[C@@H](O[C@H]3[C@H](O)[C@@H](O)[C@@H](O[C@H]4[C@H](O)[C@@H](O)[C@@H](O)O[C@@H]4CO)O[C@@H]3CO)O[C@@H]2CO)[C@H](O)[C@@H](O)[C@@H]1O
- H2O (WATER; mnx:WATER), H2O, charge 0, SMILES [H]O[H]

The same reaction in each source database:
- BiGG: D-Fructose + Maltotriose C18H32O16 = H2O H2O + Maltotetraose
- VMH: Water + Maltotetraose => D-Fructose + maltotriose

Names: Alpha-Amylase

Source identifiers: BiGG HMR_8578, BiGG RE0915C, VMH HMR_8578, VMH RE0915C
MetaNetX MNXR103479
